MNXR134639: R06421

Reaction: (2E)-geranyl diphosphate = (S)-alpha-terpineol
Not balanced or not checked.
Compounds:
- (2E)-geranyl diphosphate (MNXM100; chebi:58057), C10H17O7P2, charge -3, SMILES CC(C)=CCC/C(C)=C/COP(=O)([O-])OP(=O)([O-])[O-]
- (S)-alpha-terpineol (MNXM734480; chebi:128), C10H18O, charge 0, SMILES CC1=CC[C@@H](C(C)(C)O)CC1
EC numbers: 4.2.3.-

The same reaction in each source database:
- ModelSEED rxn04283 (R06421): Geranyldiphosphate = (L)-alpha-Terpineol
